Pathway: peptidoglycan biosynthesis
Organism: Micrococcus luteus (strain ATCC 4698 / DSM 20030 / JCM 1464 / CCM 169 / CCUG 5858 / IAM 1056 / NBRC 3333 / NCIMB 9278 / NCTC 2665 / VKM Ac-2230) (Micrococcus lysodeikticus)

Class: Cell wall biogenesis

Member: Phospho-N-acetylmuramoyl-pentapeptide-transferase, gene mraY (Mlut_13630), UniProt C5CA33, EC 2.7.8.13
  UDP-N-acetyl-alpha-D-muramoyl-L-alanyl-gamma-D-glutamyl-meso-2,6-diaminopimeloyl-D-alanyl-D-alanine + di-trans,octa-cis-undecaprenyl phosphate = di-trans,octa-cis-undecaprenyl diphospho-N-acetyl-alpha-D-muramoyl-L-alanyl-D-glutamyl-meso-2,6-diaminopimeloyl-D-alanyl-D-alanine + UMP [RHEA:28386]
  Cofactors: Mg(2+)
  Location: Cell membrane; Multi-pass membrane protein
  Evidence for the pathway: by sequence model
